3-dimethylsulfoniopropionaldehyde (cpd22697) in ModelSEED biochemistry

formula C5H11OS, charge 1, mass 119.0; SMILES C[S+](C)CCC=O; InChIKey OISJAAYQHIBAQP-UHFFFAOYSA-N

Synonyms: 3-dimethylsulfoniopropanal; DMSP-aldehyde; dimethyl(3-oxopropyl)sulfanium

MetaCyc CPD-10472

Formed in:
- H2O + O2 + DMSP-amine => NH3 + H2O2 + 3-dimethylsulfoniopropionaldehyde (rxn25818)
- H+ + S-Methyl-L-methionine + 2-Oxo-carboxylates <=> CO2 + Amino-Acids-20 + 3-dimethylsulfoniopropionaldehyde (rxn25821)
Consumed in:
- H2O + NAD + 3-dimethylsulfoniopropionaldehyde => NADH + 2 H+ + DMSP (rxn25819, EC 1.2.1.3)